Entner-Doudoroff pathway in Synechocystis PCC 6803: Proposed regulatory roles and enzyme multifunctionalities
Entner-Doudoroff pathway in Synechocystis PCC 6803: Proposed regulatory roles and enzyme multifunctionalities. Anushree Bachhar, et al. Front Microbiol. 2022;13:967545. PMC9424857, F2

Experimental and simulated flux distribution via glycolytic pathways under autotrophic and mixotrophic conditions. Brown color shows the flux via Entner–Doudoroff pathway, blue color shows the flux via phosphoketolase (PKET) pathway, green color indicates the net flux via futile cycle of fructose-1,6 bisphosphatase (FBPas) and phosphofructokinase (PFK), red color shows the flux via 6-phosphogluconate dehydrogenase (GND). Index “a” denotes the cases of possible match between experiments and simulations if flux via ED-P is not considered in model; flux via ED-P was not considered in experimental-based calculations (; ). Index “b” shows the case of simulated result being in the confidence interval of experimental value. All data were taken or simulated under ambient CO2 condition. (i) lower flux FBPase – PFK (green) under mixotrophic conditions is caused by redistribution of carbon flow, i.e., higher flux via EMP-P in expense of Calvin-Benson cycle (ii) flux values presented in this figure and vary to some degree because they represent two independent and alternative calculations (two best fits). Units of metabolic fluxes: 10– 2 mmol h– 1 gDW– 1.
